Reaction catalysed:
- L-glutamate + NADP(+) + H2O = 2-oxoglutarate + NH4(+) + NADPH + H(+)
Rhea reactions: L-glutamate + NADP(+) + H2O = 2-oxoglutarate + NH4(+) + NADPH + H(+) (RHEA:11612)

Swiss-Prot proteins (33 in 32 organisms):
- Agaricus bisporus (White button mushroom): gdhA (P54387)
- Aspergillus nidulans (strain FGSC A4 / ATCC 38163 / CBS 112.46 / NRRL 194 / M139) (Emericella nidulans): gdhA (P18819)
- Botrytis cinerea (Noble rot fungus) (Botryotinia fuckeliana): gdhA (O93934)
- Chlorella sorokiniana (Freshwater green alga): P28998
- Corynebacterium efficiens (strain DSM 44549 / YS-314 / AJ 12310 / JCM 11189 / NBRC 100395): gdh (Q8RQP4)
- Corynebacterium glutamicum (strain ATCC 13032 / DSM 20300 / JCM 1318 / BCRC 11384 / CCUG 27702 / LMG 3730 / NBRC 12168 / NCIMB 10025 / NRRL B-2784 / 534): gdh (P31026)
- Escherichia coli (strain K12): gdhA (P00370)
- Fusarium fujikuroi (Bakanae and foot rot disease fungus) (Gibberella fujikuroi): GDH2 (Q96VJ7)
- Giardia intestinalis (Giardia lamblia): P28724
- Haemophilus influenzae (strain ATCC 51907 / DSM 11121 / KW20 / Rd): gdhA (P43793)
- Halobacterium salinarum (Halobacterium halobium): gdhA1 (Q5MBG2)
- Halobacterium salinarum (strain ATCC 700922 / JCM 11081 / NRC-1) (Halobacterium halobium): gdhA1 (Q9HRM7)
- Hebeloma cylindrosporum: Q96UJ9
- Helicobacter pylori (strain ATCC 700392 / 26695) (Campylobacter pylori): gdhA (P55990)
- Helicobacter pylori (strain J99 / ATCC 700824) (Campylobacter pylori J99): gdhA (Q9ZKD8)
- Laccaria bicolor (strain S238N-H82 / ATCC MYA-4686) (Bicoloured deceiver) (Laccaria laccata var. bicolor): GDHA (P54388)
- Neurospora crassa (strain ATCC 24698 / 74-OR23-1A / CBS 708.71 / DSM 1257 / FGSC 987): gdh (P00369)
- Neurospora intermedia: GDH (Q9HGU4)
- Neurospora sitophila (Chrysonilia sitophila): GDH (Q9HGU3)
- Penicillium chrysogenum (Penicillium notatum): GDH (Q9URS1)
- Psychrobacter sp. (strain TAD1): gdhA (Q9S1F9)
- Pyrobaculum calidifontis (strain DSM 21063 / JCM 11548 / VA1): Pcal_1606 (A3MWK6)
- Saccharolobus shibatae (strain ATCC 51178 / DSM 5389 / JCM 8931 / NBRC 15437 / B12) (Sulfolobus shibatae): gdhA (P39475)
- Saccharomyces cerevisiae (strain ATCC 204508 / S288c) (Baker's yeast): GDH1 (P07262), GDH3 (P39708)
- Saccharomyces uvarum (strain ATCC 76518 / CBS 7001 / CLIB 283 / NBRC 10550 / MCYC 623 / NCYC 2669 / NRRL Y-11845) (Yeast) (Saccharomyces bayanus var. uvarum): GDH1 (Q8TFF6)
- Salmonella typhi: gdhA (Q8Z6F6)
- Salmonella typhimurium (strain LT2 / SGSC1412 / ATCC 700720): gdhA (P15111)
- Schizosaccharomyces pombe (strain 972 / ATCC 24843) (Fission yeast): gdh1 (P78804)
- Schwanniomyces occidentalis (Yeast) (Debaryomyces occidentalis): GDHA (P29507)
- Synechocystis sp. (strain ATCC 27184 / PCC 6803 / Kazusa): gdhA (P54386)
- Tuber borchii (White truffle): GDH (Q9HFR6)
- Unknown prokaryotic organism: gdhA (P14657)

This is EC 1.4.1.4, glutamate dehydrogenase (NADP(+)).
Other names: glutamic dehydrogenase
Class: Oxidoreductases (EC 1.-.-.-) > Acting on the CH-NH2 group of donors (EC 1.4.-.-) > With NAD(+) or NADP(+) as acceptor (EC 1.4.1.-)
